MNXR192384: Alpha,alpha-trehalase

Reaction: 2 D-glucose = alpha,alpha-trehalose + H2O
Mass and charge balanced.
Compounds:
- D-glucose (MNXM1364061; chebi:4167), C6H12O6, charge 0, SMILES OC[C@H]1OC(O)[C@H](O)[C@@H](O)[C@@H]1O
- alpha,alpha-trehalose (MNXM1364185; chebi:16551), C12H22O11, charge 0, SMILES OC[C@H]1O[C@H](O[C@H]2O[C@H](CO)[C@@H](O)[C@H](O)[C@H]2O)[C@H](O)[C@@H](O)[C@@H]1O
- H2O (WATER; mnx:WATER), H2O, charge 0, SMILES [H]O[H]
EC numbers: 3.2.1.20 (alpha-glucosidase); 3.2.1.28 (alpha,alpha-trehalase)

The same reaction in each source database:
- BiGG TREH (Alpha,alpha-trehalase): 2 D-Glucose = H2O H2O + Trehalose
- BiGG TREHe (Alpha,alpha-trehalase): 2 D-Glucose = H2O H2O + Trehalose
- BiGG TREHpp (Alpha,alpha-trehalase (periplasm)): 2 D-Glucose = H2O H2O + Trehalose
- BiGG TREHv (Alpha alpha trehalase vacuolar): 2 D-Glucose = H2O H2O + Trehalose
- KEGG R00010 (alpha,alpha-trehalose glucohydrolase): alpha,alpha-Trehalose + H2O <=> 2 D-Glucose
- KEGG R06103: Trehalose + H2O <=> 2 D-Glucose
- SABIO-RK 6476: H2O + alpha,alpha-Trehalose = 2 D-Glucose
- ModelSEED rxn00007 (alpha,alpha-trehalose glucohydrolase; R00010; alpha,alpha-Trehalose glucohydrolase; alpha,alpha-trehalase): H2O + TRHL = 2 D-Glucose
- ModelSEED rxn29977 (alpha,alpha-trehalase (periplasm); TREHpp; alpha,alpha-Trehalose glucohydrolase; alpha,alpha-trehalase; alpha,alpha-trehalose glucohydrolase): H2O + TRHL = 2 D-Glucose
- ModelSEED rxn30219 (alpha,alpha-trehalase; TREHe; alpha,alpha-Trehalose glucohydrolase; alpha,alpha-trehalose glucohydrolase): H2O + TRHL = 2 D-Glucose
- ModelSEED rxn30442 (alpha,alpha-trehalase (vacuolar); TREHv; alpha,alpha-Trehalose glucohydrolase; alpha,alpha-trehalase; alpha,alpha-trehalose glucohydrolase): H2O + TRHL = 2 D-Glucose
- VMH TREH: Water + Trehalose => 2 D-glucose
- VMH TREHe: Water + Trehalose => 2 D-glucose
